Reaction: H2O + O2 + L-Normetanephrine <-> NH3 + H2O2 + 3-Methoxy-4-hydroxyphenylglycolaldehyde (SABIO-RK)
Pathways: Metabolic pathways; Tyrosine metabolism
KEGG Reaction: R04893